A KEGG ortholog group

## Pathways
  AMPK signaling pathway (map04152)
  Oxytocin signaling pathway (map04921)

## Functional classification
  KEGG Orthology (KO) > Brite Hierarchies > Protein families: metabolism > Protein kinases
  Enzymes > 2. Transferases > 2.7  Transferring phosphorus-containing groups > 2.7.11  Protein-serine/threonine kinases > 2.7.11.20  this ortholog
  Protein kinases > Serine/threonine kinases: Other > Alpha family [OT]

This ortholog is elongation factor 2 kinase.
KEGG ortholog K08292
Symbol: EEF2K
EC: 2.7.11.20

## Genes in model organisms
  Homo sapiens (human): EEF2K
  Mus musculus (house mouse): Eef2k
  Caenorhabditis elegans (nematode): efk-1
  Rattus norvegicus (rat): Eef2k
  Danio rerio (zebrafish): eef2k

## Cross-references
  GO: 0004686

## References
  Kenney JW et al. Eukaryotic elongation factor 2 kinase, an unusual enzyme with multiple roles. Adv Biol Regul 55:15-27 (2014) doi:10.1016/j.jbior.2014.04.003
